One subsystem of iEC1356_Bl21DE3, a genome-scale metabolic model of Escherichia coli BL21(DE3): 2 reactions and 1 gene.
The model file names no subsystems; reactions are grouped by the subsystem or pathway that their identifiers have in BiGG, VMH, KEGG or MetaCyc, so a group may be only a fragment of its pathway.

reaction | equation | compartment | EC | gene rule | PMID
Dihydropyrimidinase (5,6-dihydrouracil) | 5,6-dihydrouracil + H2O → N-Carbamoyl-beta-alanine + H+ | cytosol | 3.5.2.2 | ECD_RS14145 | -
Dihydropyrimidinase (dihydrothymine) | 5,6-Dihydrothymine + H2O → 3-Ureidoisobutyrate + H+ | cytosol | 3.5.2.2 | ECD_RS14145 | -

Subsystem: Pyrimidine catabolism